SLC35E1 (Homo sapiens): relations recorded in Comparative Toxicogenomics Database
This database curates links between chemicals and genes. Its gene-to-gene pairs are inferred by rule, often only because both genes are linked to the same chemical, so the cited papers may not show a direct effect.

SLC35E1 has its expression controlled by INS [PMID 28628672].
SLC35E1 is affected by 2-methylcholine [PMID 21179406]; 3-isobutyl-1-methyl-7H-xanthine [PMID 28628672]; 4,4'-sulfonyldiphenol [PMID 28628672]; FR900359 [PMID 37730182]; Lactic Acid [PMID 30851411]; N(alpha)-methyl-L-tryptophan [PMID 31054353]; acrolein [PMID 32699268]; alpha-pinene [PMID 32699268]; benzene [PMID 19162166]; benzo[a]pyrene diol epoxide I [PMID 20018196]; bis(2-ethylhexyl) phthalate [PMID 31163220]; bisphenol F [PMID 28628672]; coumestrol [PMID 19167446]; crocidolite asbestos [PMID 29523930]; cyclosporin A [PMID 20106945]; dexamethasone [PMID 28628672]; dicrotophos [PMID 28302478]; formaldehyde [PMID 23649840]; hydrogen peroxide [PMID 20044591]; indometacin [PMID 28628672]; ivermectin [PMID 32959892]; lead diacetate [PMID 22839698]; ozone [PMID 32699268]; paracetamol [PMID 21420995]; sunitinib [PMID 31533062].
SLC35E1 is affected by valproic acid [PMID 17292431, 23179753, 25979313]; volatile organic compound [PMID 32699268]; zinc protoporphyrin [PMID 22839698].